Organism: Homo sapiens

Regulation collected from pathway and interaction resources:
CDK13 (Cyclin-dependent kinase 13) inhibits [this gene product] [PhosphoSite, SIGNOR; PMID 34380030]
AR (Androgen receptor) regulates transcription of [this gene product] [HTRIdb; PMID 20610535]
FOXP3 (Forkhead box protein P3) regulates transcription of [this gene product] [HTRIdb; PMID 20554955]
RUNX1 (Runt-related transcription factor 1) regulates transcription of [this gene product] [PAZAR, ReMap, DoRothEA confidence B; PMID 20019798]
Phosphorylation at Ser360 by CDK13 [PhosphoSite, SIGNOR; PMID 34380030]

Intercellular roles and location: cell surface, intracellular, plasma membrane, transmembrane, transporter

Target: SERINC5
Identifier: Q86VE9
Protein name: Serine incorporator 5